A KEGG ortholog group

[Functional classification]
- KEGG Orthology (KO) > Not Included in Pathway or Brite > Unclassified: signaling and cellular processes > Signaling proteins

This ortholog is osteocrin.
KEGG ortholog K25713
Symbol: OSTN

[Genes in model organisms]
- Homo sapiens (human): OSTN
- Mus musculus (house mouse): Ostn
- Rattus norvegicus (rat): Ostn
- Danio rerio (zebrafish): ostn

[References]
- Thomas G et al. Osteocrin, a novel bone-specific secreted protein that modulates the osteoblast phenotype. J Biol Chem 278:50563-71 (2003) PMID:14523025
- Nishizawa H et al. Musclin, a novel skeletal muscle-derived secretory factor. J Biol Chem 279:19391-5 (2004) PMID:15044443
